Organism: Mus musculus
Source: PhosphoSitePlus regulatory sites

Modified sites with a known effect (6):
- Y196 phosphorylation: AEEQVHTyVNTTGVQ | function: molecular association, regulation | protein binding: GRB2 (induced) | PMID 9182757
- Y306 phosphorylation: PPVNKLVyENINGLS | function: molecular association, regulation | protein binding: GRB2 (induced) | PMID 9182757
- Y349 phosphorylation: RRPALLNyENLPSLP | function: molecular association, regulation | protein binding: GRB2 (induced) | PMID 9182757
- Y392 phosphorylation: NLDPMHNyVNTENVT | function: molecular association, regulation | protein binding: GRB2 (induced) | PMID 9182757
- Y436 phosphorylation: LEHRQLNyIQVDLEG | function: molecular association, regulation | protein binding: SHP-2 (induced) | PMID 9632781
- Y471 phosphorylation: PTRRTELyAVIDIER | function: molecular association, regulation | protein binding: SHP-2 (effect not reported) | PMID 9632781

Protein: Frs2 (fibroblast growth factor receptor substrate 2)
Protein type: Adaptor/scaffold
UniProt: Q8C180
